Reaction: H(+) (MNXM1) + a [DNA]-3'-hydroxyl (MNXM728568) + a 5'-deoxyribose-5-phosphate-[DNA] (MNXM744084) = a DNA containing an apurinic/apyrimidinic site (MNXM738920) + H2O (WATER)
Mass and charge balanced.

The same reaction in each source database:
- MetaCyc: a DNA containing an apurinic/apyrimidinic site + H2O => a 5'-deoxyribose-5-phosphate-[DNA] + a [DNA]-3'-hydroxyl + H+

Names: deoxyribonuclease IV
EC numbers: 3.1.21.2 (deoxyribonuclease IV)
Source identifiers: MetaCyc RXN-20410
MetaNetX MNXR164790
